NDEL1 (nudE nuclear distribution gene E homolog (A. nidulans)-like 1)
Signalling relations curated in SPIKE. Organism: Homo sapiens.

Upstream: AURKA activates (+) NDEL1 by phosphorylation [Mori 2007, PMID 17060449]
Upstream: CDK1 activates (+) NDEL1 by phosphorylation [Mori 2007, PMID 17060449]
Interacts with: MLLT10 (Y2H) [PMID 17043677, 17145710]; CENPF (Y2H) [PMID 17145710]; CCDC88A (Y2H) [PMID 17043677, 17145710]; YWHAG (Y2H) [PMID 20936779]; YWHAE (IP) [PMID 16189514]; ZNF10 (Y2H) [PMID 17043677, 17145710]; ZNF17 (Y2H) [PMID 17043677, 17145710]; ZNF91 (Y2H) [PMID 17145710]; ZNF230 (Y2H) [PMID 17043677, 17145710]; DYNC1I1 (IP) [PMID 19927128]; CCSER2 (Y2H) [PMID 17043677, 17145710]; MAGEA11 (IP) [PMID 16189514]; DISC1 (Y2H) [PMID 12812986, 17145710]; NDEL1 (Y2H) [PMID 10931877]; NDEL1 (Y2H) [PMID 10931877]; MRC2 (Y2H) [PMID 17043677, 17145710]; KALRN (Y2H) [PMID 17043677, 17145710]; MIS18A (Y2H) [PMID 17043677, 17145710]; ZNF211 (Y2H) [PMID 17145710]; CCSER1 (Y2H) [PMID 17043677]; PAFAH1B1 (Y2H) [PMID 10931877, 17145710]; LUC7L2 (Y2H) [PMID 17043677, 17145710]; ZNF365 (IP) [PMID 16682949]; DIXDC1 (Y2H) [PMID 17043677, 17145710]; MBIP (IP) [PMID 16189514]
Interacts with: SNX6 (Y2H) [PMID 17145710]; BUB1 [PMID 17600710]; ZNF197 (Y2H) [PMID 17043677, 17145710]